A biochemical reaction

Equation
Acyl-CoA + Long-chain alcohol <=> CoA + Long-chain alcohol wax ester

Compounds
  CoA (C00010, C21H36N7O16P3S)
  Acyl-CoA (C00040, C22H35N7O17P3SR)
  Long-chain alcohol (C00339, CH3OR)
  Long-chain alcohol wax ester (C02434, C2H2O2R2)

Substrate-product pairs
  CoA / Acyl-CoA (RC00004)
  Long-chain alcohol / Long-chain alcohol wax ester (RC00041)

Name of this reaction: acyl-CoA:long-chain-alcohol O-acyltransferase
KEGG reaction R01999

Enzymes
  long-chain-alcohol O-fatty-acyltransferase (EC 2.3.1.75)

Orthologs
  wax-ester synthase / diacylglycerol O-acyltransferase (WSD1, K15406): Arabidopsis AT1G72110, AT2G38995, AT3G49190, AT3G49200, AT3G49210, AT5G12420, AT5G16350, AT5G22490, WSD1, AT5G53380, FOP1

Cross-references
  RHEA: 38446
